Organism: Bos taurus
Type: enzyme
EC: 2.7.3.2
General function: Involved in ATP binding
Specific function: Reversibly catalyzes the transfer of phosphate between ATP and various phosphogens (e.g. creatine phosphate). Creatine kinase isoenzymes play a central role in energy transduction in tissues with large, fluctuating energy demands, such as skeletal muscle, heart, brain and spermatozoa (By similarity).

Associated metabolites
Creatine; ADP; Phosphocreatine

Protein: Creatine kinase S-type, mitochondrial (gene CKMT2, UniProt Q3ZBP1, BMDBP00255)